Relations of Homo sapiens ARMC5 in Comparative Toxicogenomics Database, through Pathway Commons

ARMC5 is affected by 2,3,7,8-tetrachlorodibenzodioxine [PMID 19684285]; N(alpha)-methyl-L-tryptophan [PMID 31054353]; Resveratrol [PMID 23557933]; aristolochic acid A [PMID 33212167]; benzo[a]pyrene [PMID 27901495]; butanal [PMID 26079696]; cycloheximide [PMID 19684285]; iron dichloride [PMID 35984750]; leflunomide [PMID 28988120]; ozone [PMID 35430440]; urethane [PMID 28818685]; valproic acid [PMID 29154799].